Rb1: innate immunity interactions
Curated in InnateDB. Organism: Mus musculus.

Cebpb interacts with Rb1 (physical association). coimmunoprecipitation, fibroblast, embryonic fibroblast cell line, PMID 8946919; affinity chromatography technology, PMID 8946919